A drug group

Class
* Metabolizing enzyme substrate
* DG01639  CYP2C19 substrate
* DG01644  CYP2D6 substrate
* DG02913  CYP3A4 substrate

This drug group is Vilazodone.
KEGG drug group DG00964

Members
* D09698  Vilazodone (USAN/INN)
* D09699  Vilazodone hydrochloride (USAN)  <US>

Comment
* ATC code: N06AX24
